# molybdopterin synthase sulfur carrier subunit
KEGG ortholog K21232
Symbol: MOCS2A, CNXG

Pathways
Sulfur relay system (map04122)

Genes in model organisms
Drosophila melanogaster (fruit fly): Mocs2A
Caenorhabditis elegans (nematode): moc-6
Arabidopsis thaliana (thale cress): CNX7
Danio rerio (zebrafish): mocs2
Oryza sativa japonica (Japanese rice): MOCS2A

References
Stallmeyer B et al. Human molybdopterin synthase gene: identification of a bicistronic transcript with overlapping reading frames. Am J Hum Genet 64:698-705 (1999) doi:10.1086/302295
Unkles SE et al. Eukaryotic molybdopterin synthase. Biochemical and molecular studies of Aspergillus nidulans cnxG and cnxH mutants. J Biol Chem 274:19286-93 (1999) doi:10.1074/jbc.274.27.19286
